Pathway: tRNA-queuosine biosynthesis
Organism: Dictyoglomus turgidum (strain DSM 6724 / Z-1310)

Class: tRNA modification

Member: Queuine tRNA-ribosyltransferase, gene tgt (Dtur_1606), UniProt B8E2N5, EC 2.4.2.29
  7-aminomethyl-7-carbaguanine + guanosine(34) in tRNA = 7-aminomethyl-7-carbaguanosine(34) in tRNA + guanine [RHEA:24104]
  Cofactors: Zn(2+)
  Evidence for the pathway: by sequence model
